# TRAPPC11
Organism: Homo sapiens
Identifier: Q7Z392
Protein name: Trafficking protein particle complex subunit 11

Regulation collected from pathway and interaction resources:
1. Binding partners, no direction known: TECPR1 [SPIKE; PMID 20562859]; TRAPPC12 [HINT, Lit-BM-17; PMID 21525244, 33961781, 35271311, 26186194]; TRAPPC2B [HINT, Lit-BM-17; PMID 21525244, 35271311]; TRAPPC2L [HINT, Lit-BM-17; PMID 21525244, 33961781, 35271311]

Intercellular roles and location: intracellular